Caption: PHB biosynthetic pathway. First, ACAT transfers an acetyl group from one molecule of acetyl-CoA to the acetyl group of a second acetyl-CoA and produces acetoacetyl-CoA and CoASH. Second, AACR reduces the acetoacetyl group of acetoacetyl-CoA and produces (R)-3-hydroxybutanoyl-CoA. Finally, PHAP polymerizes several (R)-3-hydroxybutanoyl groups from (R)-3-hydroxybutanoyl-CoA molecules and produces PHB and CoASH. Synthesized PHB is degraded by PHADP to form (R)-3-((R)-3-hydroxybutanoyloxy) butanoate
Paper: Disruption of poly (3-hydroxyalkanoate) depolymerase gene and overexpression of three poly (3-hydroxybutyrate) biosynthetic genes improve poly (3-hydroxybutyrate) production from nitrogen rich medium by Rhodobacter sphaeroides. Jyumpei Kobayashi, et al. Microb Cell Fact. 2019;18:40. PMC6390342, F1
Pathway figure: PHB biosynthetic pathway
